MNXR144101: RXN-9012.c

Reaction: UDP + gypsogenin-28-beta-D-glucoside = UDP-alpha-D-glucose + gypsogenin
Mass and charge balanced.
Compounds:
- UDP (MNXM1102128; chebi:58223), C9H11N2O12P2, charge -3, SMILES O=C1C=CN([C@@H]2O[C@H](COP(=O)([O-])OP(=O)([O-])[O-])[C@@H](O)[C@H]2O)C(=O)N1
- gypsogenin-28-beta-D-glucoside (MNXM731924; metacycM:CPD-9472), C36H56O9, charge 0, SMILES CC1(C)CC[C@]2(C(=O)OC3OC(CO)[C@@H](O)[C@H](O)[C@@H]3O)CC[C@]3(C)C(=CCC4[C@@]5(C)CC[C@H](O)[C@@](C)(C=O)C5CC[C@]43C)C2C1
- UDP-alpha-D-glucose (MNXM1364019; chebi:58885), C15H22N2O17P2, charge -2, SMILES O=C1C=CN([C@@H]2O[C@H](COP(=O)([O-])OP(=O)([O-])O[C@H]3O[C@H](CO)[C@@H](O)[C@H](O)[C@H]3O)[C@@H](O)[C@H]2O)C(=O)N1
- gypsogenin (MNXM738190; chebi:140467), C30H45O4, charge -1, SMILES CC1(C)CC[C@]2(C(=O)[O-])CC[C@]3(C)C(=CC[C@@H]4[C@@]5(C)CC[C@H](O)[C@@](C)(C=O)[C@@H]5CC[C@]43C)[C@@H]2C1
EC numbers: 2.4.1; 2.4.1.-

The same reaction in each source database:
- MetaCyc RXN-9012: UDP-alpha-D-glucose + gypsogenin => gypsogenin-28-beta-D-glucoside + UDP
- ModelSEED rxn25302 (RXN-9012.c): H+ + Gypsogenin + UDP-GLUCOSE = UDP + gypsogenin-28-beta-D-glucoside
- ModelSEED rxn37392 (RXN-9012.c.metaexp.CPD-12575): UDP-glucose + H+ + Gypsogenin = UDP + gypsogenin-28-beta-D-glucoside
